HOG pathway and the regulation of osmoadaptive responses in yeast
The HOG pathway and the regulation of osmoadaptive responses in yeast. Eulàlia de Nadal, et al. FEMS Yeast Res. 2022;22(1):foac013. PMC8953452, F2

Schematic diagram of the HOG pathway. In response to osmostress, two independent upstream osmosensing mechanisms, the Sln1 and Sho1 branches, lead to the activation of specific MAP3Ks (Ssk2/22 and Ste11) that converge on the common Pbs2 MAP2K. Activated Pbs2 phosphorylates the Hog1 MAPK, which induces a set of adaptive responses.

Candidate Homo sapiens genes, from OCR of the figure and alias matching: CDC42
